Organism: Homo sapiens

Receptors in cell-cell communication lists:
DSC1 (Desmocollin-1): listed by ConnectomeDB2025; most lists have ligand and receptor the other way round; PMID 27298358
OR51E2 (Olfactory receptor 51E2): listed by NicheNet v1; predicted

Ligand: DSG4
Protein name: Desmoglein-4